EC 2.7.14.1: protein arginine kinase

Class: Transferases (EC 2.-.-.-) > Transferring phosphorus-containing groups (EC 2.7.-.-) > Protein-arginine kinases (EC 2.7.14.-)
Reaction catalysed:
- L-arginyl-[protein] + ATP = N(omega)-phospho-L-arginyl-[protein] + ADP + H(+)
Rhea reactions: L-arginyl-[protein] + ATP = N(omega)-phospho-L-arginyl-[protein] + ADP + H(+) (RHEA:43384)
Comments:
- The enzyme, characterized from Gram-positive bacteria, is involved in the regulation of the bacterial stress response.

Swiss-Prot proteins (67 in 67 organisms):
- Bacillus anthracis: mcsB (Q81VW0)
- Bacillus anthracis (strain A0248): mcsB (C3P9M6)
- Bacillus anthracis (strain CDC 684 / NRRL 3495): mcsB (C3LJ53)
- Bacillus cereus (strain 03BB102): mcsB (C1ET10)
- Bacillus cereus (strain AH187): mcsB (B7HQR4)
- Bacillus cereus (strain AH820): mcsB (B7JK87)
- Bacillus cereus (strain ATCC 10987 / NRS 248): mcsB (Q73FC6)
- Bacillus cereus (strain ATCC 14579 / DSM 31 / CCUG 7414 / JCM 2152 / NBRC 15305 / NCIMB 9373 / NCTC 2599 / NRRL B-3711): mcsB (Q81J67)
- Bacillus cereus (strain B4264): mcsB (B7HJ19)
- Bacillus cereus (strain G9842): mcsB (B7ISZ0)
- Bacillus cereus (strain Q1): mcsB (B9IZG5)
- Bacillus cereus (strain ZK / E33L): mcsB (Q63HB9)
- Bacillus cytotoxicus (strain DSM 22905 / CIP 110041 / 391-98 / NVH 391-98): mcsB (A7GJZ2)
- Bacillus licheniformis (strain ATCC 14580 / DSM 13 / JCM 2505 / CCUG 7422 / NBRC 12200 / NCIMB 9375 / NCTC 10341 / NRRL NRS-1264 / Gibson 46): mcsB (Q65PD7)
- Bacillus mycoides (strain KBAB4) (Bacillus weihenstephanensis): mcsB (A9VN93)
- Bacillus pumilus (strain SAFR-032): mcsB (A8F953)
- Bacillus subtilis (strain 168): mcsB (P37570)
- Bacillus thuringiensis subsp. konkukian (strain 97-27): mcsB (Q6HPT7)
- Bacillus velezensis (strain DSM 23117 / BGSC 10A6 / LMG 26770 / FZB42) (Bacillus amyloliquefaciens subsp. plantarum): mcsB (A7Z0K7)
- Brevibacillus brevis (strain 47 / JCM 6285 / NBRC 100599): mcsB (C0ZIE6)
- Caldanaerobacter subterraneus subsp. tengcongensis (strain DSM 15242 / JCM 11007 / NBRC 100824 / MB4) (Thermoanaerobacter tengcongensis): mcsB (Q8R7S0)
- Chlamydia muridarum (strain MoPn / Nigg): mcsB (Q9PLP9)
- Chlamydia pneumoniae (Chlamydophila pneumoniae): mcsB (Q9Z7K4)
- Chlamydia trachomatis serovar D (strain ATCC VR-885 / DSM 19411 / UW-3/Cx): mcsB (O84682)
- Clostridium acetobutylicum (strain ATCC 824 / DSM 792 / JCM 1419 / IAM 19013 / LMG 5710 / NBRC 13948 / NRRL B-527 / VKM B-1787 / 2291 / W): mcsB (Q97EC3)
- Clostridium botulinum (strain Eklund 17B / Type B): mcsB (B2TIE4)
- Clostridium kluyveri (strain ATCC 8527 / DSM 555 / NBRC 12016 / NCIMB 10680 / K1): mcsB (A5N4L9)
- Clostridium kluyveri (strain NBRC 12016): mcsB (B9DY81)
- Clostridium novyi (strain NT): mcsB (A0PXR8)
- Clostridium perfringens (strain 13 / Type A): mcsB (Q8XHP0)
- Clostridium perfringens (strain ATCC 13124 / DSM 756 / JCM 1290 / NCIMB 6125 / NCTC 8237 / Type A): mcsB (Q0TML0)
- Clostridium perfringens (strain SM101 / Type A): mcsB (Q0SQA7)
- Clostridium tetani (strain Massachusetts / E88): mcsB (Q890L4)
- Desulforamulus reducens (strain ATCC BAA-1160 / DSM 100696 / MI-1) (Desulfotomaculum reducens): mcsB (A4J0X5)
- Exiguobacterium sp. (strain ATCC BAA-1283 / AT1b): mcsB (C4KZS5)
- Geobacillus kaustophilus (strain HTA426): mcsB (Q5L437)
- Geobacillus sp. (strain WCH70): mcsB (C5D3N8)
- Geobacillus stearothermophilus (Bacillus stearothermophilus): mcsB (P0DMM5)
- Geobacillus thermodenitrificans (strain NG80-2): mcsB (A4IJG0)
- Halalkalibacterium halodurans (strain ATCC BAA-125 / DSM 18197 / FERM 7344 / JCM 9153 / C-125) (Bacillus halodurans): mcsB (Q9KGG3)
- Halothermothrix orenii (strain H 168 / OCM 544 / DSM 9562): mcsB (B8D093)
- Listeria innocua serovar 6a (strain ATCC BAA-680 / CLIP 11262): mcsB (Q92F44)
- Listeria monocytogenes serotype 4a (strain HCC23): mcsB (B8DGJ3)
- Listeria monocytogenes serotype 4b (strain CLIP80459): mcsB (C1KYG4)
- Listeria monocytogenes serotype 4b (strain F2365): mcsB (Q724I1)
- Listeria monocytogenes serovar 1/2a (strain ATCC BAA-679 / EGD-e): mcsB (Q48759)
- Listeria welshimeri serovar 6b (strain ATCC 35897 / DSM 20650 / CCUG 15529 / CIP 8149 / NCTC 11857 / SLCC 5334 / V8): mcsB (A0AF31)
- Moorella thermoacetica (strain ATCC 39073 / JCM 9320): mcsB (Q2RM40)
- Oceanobacillus iheyensis (strain DSM 14371 / CIP 107618 / JCM 11309 / KCTC 3954 / HTE831): mcsB (Q8EU06)
- Pelotomaculum thermopropionicum (strain DSM 13744 / JCM 10971 / SI): mcsB (A5D5K7)
- Shouchella clausii (strain KSM-K16) (Alkalihalobacillus clausii): mcsB (Q5WLU2)
- Staphylococcus aureus (strain COL): mcsB (Q5HIF0)
- Staphylococcus aureus (strain MRSA252): mcsB (Q6GJE5)
- Staphylococcus aureus (strain MSSA476): mcsB (Q6GBW4)
- Staphylococcus aureus (strain MW2): mcsB (Q8NXY9)
- Staphylococcus aureus (strain Mu3 / ATCC 700698): mcsB (A7WYT9)
- Staphylococcus aureus (strain Mu50 / ATCC 700699): mcsB (P65205)
- Staphylococcus aureus (strain N315): mcsB (P65206)
- Staphylococcus aureus (strain NCTC 8325 / PS 47): mcsB (Q2G0P6)
- Staphylococcus aureus (strain USA300): mcsB (Q2FJB6)
- Staphylococcus aureus (strain bovine RF122 / ET3-1): mcsB (Q2YSD7)
- Staphylococcus epidermidis (strain ATCC 12228 / FDA PCI 1200): mcsB (Q8CTU5)
- Staphylococcus epidermidis (strain ATCC 35984 / DSM 28319 / BCRC 17069 / CCUG 31568 / BM 3577 / RP62A): mcsB (Q5HRM9)
- Staphylococcus haemolyticus (strain JCSC1435): mcsB (Q4L3I3)
- Staphylococcus saprophyticus subsp. saprophyticus (strain ATCC 15305 / DSM 20229 / NCIMB 8711 / NCTC 7292 / S-41): mcsB (Q49V33)
- Symbiobacterium thermophilum (strain DSM 24528 / JCM 14929 / IAM 14863 / T): mcsB (Q67JN4)
- Syntrophomonas wolfei subsp. wolfei (strain DSM 2245B / Goettingen): mcsB (Q0AUE7)
